IL12A
Type: protein
Organism: Homo sapiens
Identifier: P29459
Protein name: Interleukin-12 subunit alpha

Curated causal relations that act on it:
- STAT1 (Signal transducer and activator of transcription 1-alpha/beta) increases the expression of IL12A by transcriptional regulation (indirect).
  Evidence (PMID 19029990; Homo sapiens, macrophage): STAT1 binds as a homodimer to cis elements known as gammaactivated sequences in the promoters of the genes encoding NOS2, the MHC class II transactivator (CIITA) and IL-12, among others.